Reaction: Lecithin + CoA = 2-Lysophosphatidylcholines + ACYL-COA
Not balanced or not checked.
Compounds:
- Lecithin (MNXM1107699; seedM:cpd11624), C10H18NO8P*2, charge 0, SMILES [*]C(=O)OCC(COP(=O)([O-])OCC[N+](C)(C)C)OC([*])=O
- CoA (MNXM727276; chebi:57287), C21H32N7O16P3S, charge -4, SMILES CC(C)(COP(=O)([O-])OP(=O)([O-])OC[C@H]1O[C@@H](N2C=NC3=C2N=CN=C3N)[C@H](O)[C@@H]1OP(=O)([O-])[O-])[C@@H](O)C(=O)NCCC(=O)NCCS
- 2-Lysophosphatidylcholines (MNXM1108005; seedM:cpd21879), C9H19NO7P*, charge 0, SMILES [*]C(=O)OC[C@@H](O)COP(=O)([O-])OCC[N+](C)(C)C
- ACYL-COA (MNXM491059; seedM:cpd22234), C22H31N7O17P3S*, charge -4, SMILES [*]C(=O)SCCNC(=O)CCNC(=O)[C@H](O)C(C)(C)COP(=O)([O-])OP(=O)([O-])OC[C@H]1O[C@@H](N2C=NC3=C(N)N=CN=C32)[C@H](O)[C@@H]1OP(=O)([O-])[O-]

The same reaction in each source database:
- ModelSEED: 2-Lysophosphatidylcholines + ACYL-COA = CoA + Lecithin

Names: acyl-CoA:1-acyl-glycero-3-phosphocholine transacylase; 1-acyl-sn-glycero-3-phosphocholine acyltransferase; 1-acylglycerophosphocholine O-acyltransferase; 2.3.1.23-RXN.c; acyl coenzyme A-monoacylphosphatidylcholine acyltransferase; acyl-CoA:1-acyl-sn-glycero-3-phosphocholine O-acyltransferase; lysolecithin acyltransferase; lysophosphatide acyltransferase; lysophosphatidylcholine acyltransferase
EC numbers: 2.3.1.23 (1-acylglycerophosphocholine O-acyltransferase)
Source identifiers: ModelSEED rxn17471
MetaNetX MNXR174041
